Complex: NFYC-NR3C2 complex
Species: Homo sapiens
Database: CORUM
Description: Formation of the NFYC-NR3C2 complex is enhanced in the presence of aldosterone or cortisol. Using ChIP assays it was shown that endogenous mineralocorticoid receptor (NR3C2; MR) and NFYC are specifically recruited to the MRE (mineralocorticoid-responsive element) of the human ENaC (epithelial sodium channel) gene promoter. NFYC does not affect androgen receptor, glucocorticoid receptor, and progesterone receptor-mediated transactivation.
Synonyms: NFYC-MR complex
Functions: nucleus; cytoplasm; negative regulation of DNA-templated transcription; response to mineralocorticoid
Drugs: Using luciferase reporter gene experiments in COS-7 cells, it was shown that cortisol and the non-FDA approved drug aldosterone increase the activity of the NFYC-NR3C2 complex (PMID: 20054001).
Cell line: HEK293 cells
Purification: two hybrid; coimmunoprecipitation; chromatin immunoprecipitation assay; fluorescence microscopy
Reference: PMID 20054001

Subunits (2):
- NR3C2 (nuclear receptor subfamily 3 group C member 2): Mineralocorticoid receptor
- NFYC (nuclear transcription factor Y subunit gamma): Nuclear transcription factor Y subunit gamma
